Atrazine
Caenorhabditis elegans, Comparative Toxicogenomics Database, MeSH D001280

Atrazine results in decreased expression of mRNA:
- abu-3, acs-2, aqp-1, C49C3.11, clec-166, clec-227, cyp-25A1, cysl-2, dod-23, F26H9.5, gst-4, msd-3, msp-79, nas-14, nas-22, nlp-2, nlp-25, scl-14, scl-2, scl-5, sip-1, ssp-31, svct-1, thn-1, thn-2, thn-3, ttbk-5, ttbk-8.1, ttr-14, vap-2, ZK1307.3 (PMID 16168746)
- dyf-18, F32H2.6 (PMID 20331876)

Atrazine results in increased expression of mRNA:
- clec-209, clec-57, col-10, col-144, cyp-35B1, cyp-35B2, daf-9, F59F5.4, gst-38, ugt-1 (PMID 16168746)
- bir-1, nekl-1, prp-17 (PMID 20331876)
- cyp-31A3, cyp-35A5, cyp-35C1 (PMID 11697852)
- cyp-35A1, cyp-35A2 (PMID 15910738)

Atrazine affects the expression of mRNA:
- lin-11, nhr-23, taf-1 (PMID 20331876)
